# Calprotectin heterotetramer
Organism: Mus musculus
Complex Portal accession: CPX-40
Assembly: Heterotetramer

A Ca(2+), Mn(2+) and Zn(2+)-binding complex used by the innate immune system in a metal-withholding strategy that limits Mn(2+) and Zn(2+) availability at sites of infection. Calprotectin is expressed and released by neutrophils and epithelial cells, and exhibits broad-spectrum antimicrobial activity attributed to its metal-binding properties. Upon neutrophil activation or endothelial adhesion of monocytes, Calprotectin becomes secreted via a microtubule-mediated pathway and can thus serve as a marker for the influx of mononuclear phagocytes into the site of inflammation. Calprotectin is an endogenous ligand of toll-like receptor 4 (TLR4) and of the receptor for advanced glycation end products (RAGE) initiating signal transduction through NF-kappa-B pathways.

Properties: Each S100 subunit has two EF-hand domains which coordinate two Ca(2+) ions such that each heterodimer contains four distinct Ca(2+)-binding sites. In the absence of Ca(2+), the heterodimeric form of calprotectin predominates, whereas Ca(2+) binding results in formation of a tetrameric form. Each heterodimer contains two transition metal-ion binding sites at the dimer interface that are distinct from the Ca(2+)-binding sites - site 1 (His83 and His87 from S100A8, and His20 and Asp30 from S100A9) and site 2 which can exist as a His4 motif (His17 and His27 of S100A8 and His91 and His95 of S100A9 or a His6 motif (His103 and His105 of S100A9 provide the additional ligand). The heterotetramer binds Zn2+ with high affinity and may also cause heterodimerization of the complex. In the presence of Ca2+, Calprotectin can bind Mn2+ at several low affinity sites, the presence of Ca2+ leads to the formation of a single, high affinity site.

Gene Ontology: RAGE receptor binding (GO:0050786); calprotectin complex (GO:1990660); regulation of toll-like receptor signaling pathway (GO:0034121); Toll-like receptor 4 binding (GO:0035662)

Components:
1. manganese(2+) (CHEBI:29035), 1 copy
2. zinc(2+) (CHEBI:29105)
3. calcium(2+) (CHEBI:29108)
4. S100a8 (Protein S100-A8, UniProt P27005), 2 copies
5. S100a9 (Protein S100-A9, UniProt P31725), 2 copies

Disease: Increased serum levels of calprotectin are observed in rheumatoid arthritis, various autoimmune diseases, cystic fibrosis, chronical bronchitis, acute allograft rejection, gut inflammation as well as inflammatory dermatoses and abscesses. Calprotectin is an established faecal marker of inflammatory bowel disease (IBD). Also plays a role in in wound repair after skin injury.
Evidence: biological system reconstruction evidence based on homology evidence used in manual assertion (ECO:0005610)
References: PMID 17050004, PMID 25597447